Type: protein
Organism: Homo sapiens

Curated causal relations that act on it:
Ub:E2 (complex: E2 conjugating enzyme, Ubiquitin) up-regulates the activity of [this protein] by ubiquitination.
  Evidence (PMID 34199813; Homo sapiens): The ubiquitination process is mediated sequentially by three classes of enzymes consisting of a Ub-activating enzyme E1, a Ub-conjugating enzyme E2, and a Ub ligase E3. Ub is first activated by E1 in an adenosine 5′-triphosphate (ATP)-dependent manner t

Regulated entity: PCGF5
Identifier: Q86SE9
Protein name: Polycomb group RING finger protein 5